MNXR197201: RXN0-5124.c

Reaction: UDP (MNXM1102128) + galactosyl-glucosyl-(heptosyl)3-Kdo2-lipid A-bisphosphate (MNXM1372555) + H(+) (MNXM1) = UDP-alpha-D-galactose (MNXM1104754) + glucosyl-(heptosyl)3-Kdo2-lipid A-bisphosphate (MNXM1372559)
Mass and charge balanced.
Compounds:
- UDP (MNXM1102128; chebi:58223), C9H11N2O12P2, charge -3, SMILES O=C1C=CN([C@@H]2O[C@H](COP(=O)([O-])OP(=O)([O-])[O-])[C@@H](O)[C@H]2O)C(=O)N1
- galactosyl-glucosyl-(heptosyl)3-Kdo2-lipid A-bisphosphate (MNXM1372555; seedM:cpd26542), C143H250N2O73P4, charge -10, SMILES CCCCCCCCCCCCCC(=O)O[C@H](CCCCCCCCCCC)CC(=O)O[C@@H]1[C@@H](NC(=O)C[C@@H](CCCCCCCCCCC)OC(=O)CCCCCCCCCCC)[C@H](OC[C@H]2O[C@H](OP(=O)([O-])[O-])[C@H](NC(=O)C[C@H](O)CCCCCCCCCCC)[C@@H](OC(=O)C[C@H](O)CCCCCCCCCCC)[C@@H]2O)O[C@H](CO[C@]2(C(=O)[O-])C[C@@H](O[C@]3(C(=O)[O-])C[C@@H](O)[C@@H](O)[C@@H]([C@H](O)CO)O3)[C@@H](O[C@H]3O[C@H]([C@@H](O)CO)[C@@H](OP(=O)([O-])[O-])[C@H](O[C@@H]4O[C@H]([C@H](O)CO[C@H]5O[C@H]([C@@H](O)CO)[C@@H](O)[C@H](O)[C@@H]5O)[C@@H](OP(=O)([O-])[O-])[C@H](O[C@H]5O[C@H](CO[C@H]6O[C@H](CO)[C@H](O)[C@H](O)[C@H]6O)[C@@H](O)[C@H](O)[C@H]5O)[C@@H]4O)[C@@H]3O)[C@@H]([C@H](O)CO)O2)[C@H]1OP(=O)([O-])[O-]
- H(+) (MNXM1; mnx:PROTON), H, charge 1, SMILES [H+]
- UDP-alpha-D-galactose (MNXM1104754; chebi:66914), C15H22N2O17P2, charge -2, SMILES O=C1C=CN([C@@H]2O[C@H](COP(=O)([O-])OP(=O)([O-])O[C@H]3O[C@H](CO)[C@H](O)[C@H](O)[C@H]3O)[C@@H](O)[C@H]2O)C(=O)N1
- glucosyl-(heptosyl)3-Kdo2-lipid A-bisphosphate (MNXM1372559; seedM:cpd26541), C137H240N2O68P4, charge -10, SMILES CCCCCCCCCCCCCC(=O)O[C@H](CCCCCCCCCCC)CC(=O)O[C@@H]1[C@@H](NC(=O)C[C@@H](CCCCCCCCCCC)OC(=O)CCCCCCCCCCC)[C@H](OC[C@H]2O[C@H](OP(=O)([O-])[O-])[C@H](NC(=O)C[C@H](O)CCCCCCCCCCC)[C@@H](OC(=O)C[C@H](O)CCCCCCCCCCC)[C@@H]2O)O[C@H](CO[C@]2(C(=O)[O-])C[C@@H](O[C@]3(C(=O)[O-])C[C@@H](O)[C@@H](O)[C@@H]([C@H](O)CO)O3)[C@@H](O[C@H]3O[C@H]([C@@H](O)CO)[C@@H](OP(=O)([O-])[O-])[C@H](O[C@@H]4O[C@H]([C@H](O)CO[C@H]5O[C@H]([C@@H](O)CO)[C@@H](O)[C@H](O)[C@@H]5O)[C@@H](OP(=O)([O-])[O-])[C@H](O[C@H]5O[C@H](CO)[C@@H](O)[C@H](O)[C@H]5O)[C@@H]4O)[C@@H]3O)[C@@H]([C@H](O)CO)O2)[C@H]1OP(=O)([O-])[O-]
EC numbers: 2.4.1.44 (lipopolysaccharide 3-alpha-galactosyltransferase)

The same reaction in each source database:
- ModelSEED rxn26112 (RXN0-5124.c): UDP-galactose + glucosyl-(heptosyl)3-Kdo2-lipid A-bisphosphate = UDP + galactosyl-glucosyl-(heptosyl)3-Kdo2-lipid A-bisphosphate
- ModelSEED rxn41869: glucosyl-(heptosyl)3-Kdo2-lipid A-bisphosphate + UDP-D-galactopyranose = UDP + galactosyl-glucosyl-(heptosyl)3-Kdo2-lipid A-bisphosphate
